4-(L-Alanin-3-yl)-2-hydroxy-cis,cis-muconate 6-semialdehyde (cpd02914) in ModelSEED biochemistry

formula C9H10NO6, charge -1, mass 228.0; SMILES [NH3+][C@@H](CC(=C/C=O)/C=C(/O)C(=O)[O-])C(=O)[O-]; InChIKey FNEGJFDTWWXQES-QTWONPPNSA-M

Synonyms: (2E,4Z,6S)-6-ammonio-2-hydroxy-4-(2-oxoethylidene)hept-2-enedioate; (2E,4Z,6S)-6-azaniumyl-2-hydroxy-4-(2-oxoethylidene)hept-2-enedioate; 4,5-seco-dopa; 4,5-seco-Dopa; 4-(L-alanin-3-yl)-2-hydroxy-cis,cis-muconate 6-semialdehyde anion

KEGG C04796, C17758; MetaCyc CPD-253; ChEBI 57639

Formed in:
- O2 + L-Dopa => H+ + 4-(L-Alanin-3-yl)-2-hydroxy-cis,cis-muconate 6-semialdehyde (rxn01494, EC 1.13.11.-, 1.13.11.29)
- NADH + H+ + Stizolobate => NAD + 4-(L-Alanin-3-yl)-2-hydroxy-cis,cis-muconate 6-semialdehyde (rxn03153, EC 1.13.11.29)
- NADPH + H+ + Stizolobate => NADP + 4-(L-Alanin-3-yl)-2-hydroxy-cis,cis-muconate 6-semialdehyde (rxn03154, EC 1.13.11.29)
- 2 H+ + Stizolobate => 4-(L-Alanin-3-yl)-2-hydroxy-cis,cis-muconate 6-semialdehyde (rxn23207)
- O2 + L-Dopa + Fe+2 => 4-(L-Alanin-3-yl)-2-hydroxy-cis,cis-muconate 6-semialdehyde (rxn28891)
Consumed in:
- 4-(L-Alanin-3-yl)-2-hydroxy-cis,cis-muconate 6-semialdehyde => H2O + Betalamic acid (rxn15815)
- 4-(L-Alanin-3-yl)-2-hydroxy-cis,cis-muconate 6-semialdehyde + Acceptor <=> Stizolobate + Donor-H2 (rxn46165)
- 4-(L-Alanin-3-yl)-2-hydroxy-cis,cis-muconate 6-semialdehyde + NAD-P-OR-NOP <=> H+ + Stizolobate + NADH-P-OR-NOP (rxn59559)